Pathway figure: Role of Cx43 and Panx1 hemichannels in paracrine signaling in taste transduction
Paper: Paracrine signaling through plasma membrane hemichannels. Nan Wang, et al. Biochim Biophys Acta. ;1828(1):35-50. PMC3666170, Fig. 3
Possible Homo sapiens genes, matched automatically to the figure's text: PLCB2, TRPM5, PANX1

Caption: Role of Cx43 and Panx1 hemichannels in paracrine signaling in taste transduction. In taste buds, G-protein coupled receptors (GPCRs) for bitter, sweet and umami tastents are located at the apical membrane of type II receptor cells. Activation of the GPCR signaling pathway leads to the production of IP3 and diacyl glycerol (DAG) through phospholipase Cβ (PLCβ)-mediated cleavage of phosphatidylinositol 4,5-bisphosphate (PIP2). An increase of [Ca2+]i by IP3-induced Ca2+ release opens transient receptor potential cation channel subfamily M member 5 (TRPM5). Na+ influx through TRPM5 channels depolarizes the cell membrane and stimulates voltage-gated Na+ channels, promoting the generation of an action potential (AP). Available evidence indicates that in response to tastent-evoked membrane depolarization, Cx43/Panx1 hemichannels open, facilitating ATP release. Extracellular ATP is thought to function as a neurotransmitter, targeting P2X2/P2X3R at postsynaptic afferent nerves. Alternatively, ATP may diffuse and bind to P2YR at adjacent presynaptic type III receptor cells. Following elevation of [Ca2+]i by IP3, a second taste transmitter 5-HT is secreted from the presynaptic cells through vesicular release.
